Pathway figure: CeN-CAM models of inputs to neurons and behavior
Paper: Semantic Representation of Neural Circuit Knowledge in Caenorhabditis elegans. Sharan J. Prakash, et al. bioRxiv. 2023 Sep 26;28(NA):2023.04.28.538760. PMC10168330, F3
Text mining of the figure suggests these Caenorhabditis elegans genes: sma-2, ser-1, npr-1

Caption: Cell-specific genetic rescue of a behavioral response to pharmacological treatment or environmental stimuli produces models linking genes, GO molecular functions, GO biological processes, and cells in the C. elegans Gross Anatomy Ontology. A) Carnell et al. (2005) (Table 4D, this manuscript) found that VM-specific expression of ser-1 could rescue serotonin-dependent egg-laying behavior, suggesting that ser-1 is required in VM neurons to induce egg-laying in response to serotonin. The G-protein coupled serotonin receptor activity is part of the positive regulation of egg deposition, because the part of relation is transitive (i.e. there is no need for an additional part of relation connecting these nodes). B) Carillo et al. (2013) (Table 4E, this manuscript) found that npr-1 expression in neuronal subsets that include URX is sufficient to rescue the behavioral response to carbon dioxide. The activity of some CO2 receptor is implied, leading to the addition of a placeholder term without an enabling gene, indicating an important piece of missing information. This activity can be included in the CO2 sensing circuit by asserting that it is part of the positive regulation of chemotaxis, along with the npr-1-dependent signaling pathway. C) AFD neuron responds to CO2 removal (Bretscher et al. 2011) (Table 4F, this manuscript). Currently, there are no terms within appropriate ontologies to describe temporal features of chemical or physical inputs (e.g. ‘decreasing’). The required definitions are suggested in this paper.
